Curated chemical-gene interactions, Comparative Toxicogenomics Database
Organism: Homo sapiens

Interactions in context:
- [Mercury results in decreased activity of CPOX protein] which results in increased abundance of the compound (PMID 16214298)
- the compound inhibits the reaction [SLCO1B1 protein results in increased import of estradiol-17 beta-glucuronide] (PMID 19560444)

Compound: Coproporphyrins (MeSH D003306)
